Pathway: (R)-mevalonate biosynthesis
Organism: Solanum tuberosum (Potato)

Class: Metabolic intermediate biosynthesis

Sub-pathway: (R)-mevalonate from acetyl-CoA
Step 3 of 3: 3-hydroxy-3-methylglutaryl-coenzyme A reductase 1, gene HMG1, UniProt P48020, EC 1.1.1.34
  (R)-mevalonate + 2 NADP(+) + CoA = (3S)-3-hydroxy-3-methylglutaryl-CoA + 2 NADPH + 2 H(+) [RHEA:15989]
  Location: Endoplasmic reticulum membrane; Multi-pass membrane protein
Step 3 of 3: 3-hydroxy-3-methylglutaryl-coenzyme A reductase 2, gene HMG2, UniProt Q41437, EC 1.1.1.34
  (R)-mevalonate + 2 NADP(+) + CoA = (3S)-3-hydroxy-3-methylglutaryl-CoA + 2 NADPH + 2 H(+) [RHEA:15989]
  Location: Endoplasmic reticulum membrane; Multi-pass membrane protein
  Function: Catalyzes the synthesis of mevalonate. The specific precursor of all isoprenoid compounds present in plants.
Step 3 of 3: 3-hydroxy-3-methylglutaryl-coenzyme A reductase 3, gene HMG3, UniProt Q41438, EC 1.1.1.34
  (R)-mevalonate + 2 NADP(+) + CoA = (3S)-3-hydroxy-3-methylglutaryl-CoA + 2 NADPH + 2 H(+) [RHEA:15989]
  Location: Endoplasmic reticulum membrane; Multi-pass membrane protein
